Relations of Homo sapiens NME3 in KEGG, through Pathway Commons
The pairs below are inferred automatically from reactions and complexes. Any citations are for those, not for the pair itself.

NME3 catalyses a step that follows the step catalysed by AACS [PMID 7061426, 7150652, 8717435, 16906315]; AARS2; AK3; CARNS1; CARS2; DARS1; FARSA; GARS1; HARS2; IARS1; IARS2; KARS1; KYAT3; LARS2; MARS1; NARS1; NPL; NUDT12; PARS2; RARS1; RARS2; SARS1; SARS2; TARS2; VARS1.
NME3 catalyses a step that follows the step catalysed by WARS2; YARS2.
NME3 catalyses a step that precedes the step catalysed by CARNS1; NANS [PMID 8967971, 10585400, 10749855].